SNX14 (Homo sapiens): relations recorded in Comparative Toxicogenomics Database

SNX14 is affected by 1-nitropyrene [PMID 19041380]; FR900359 [PMID 37730182]; Lactic Acid [PMID 30851411]; N(alpha)-methyl-L-tryptophan [PMID 31054353]; Resveratrol [PMID 23557933]; aflatoxin B1 [PMID 27153756]; aflatoxin M1 [PMID 30928695]; aristolochic acid A [PMID 33212167]; bilirubin IXalpha [PMID 20196124]; dicrotophos [PMID 28302478]; doxorubicin [PMID 29803840]; hydrogen peroxide [PMID 20044591]; menadione [PMID 20044591]; nickel sulfate [PMID 16780908]; paracetamol [PMID 21420995]; quercetin [PMID 21632981]; valproic acid [PMID 25979313].